lupulone and humulone biosynthesis

Organisms with evidence: Humulus lupulus
Source: MetaCyc

Reaction steps:
1. ATP + isovalerate + coenzyme A => diphosphate + AMP + isovaleryl-CoA (EC 6.2.1.1; RXN-18446)
   enzyme: isovalerate--CoA ligase [Humulus lupulus], encoded by CCL2 (M4IRL4)
2. isovaleryl-CoA + 3 malonyl-CoA + 3 H+ => phlorisovalerophenone + 3 CO2 + 4 coenzyme A (EC 2.3.1.156; 2.3.1.156-RXN)
   enzyme: isovaleryl-CoA synthase, gene not recorded (protein phloroisovalerophenone synthase)
   enzyme: phlorisovalerophenone synthase [Humulus lupulus], encoded by VPS (O80400)
3. prenyl diphosphate + phlorisovalerophenone => diphosphate + 4-prenylphlorisovalerophenone + H+ (EC 2.5.1.136; RXN-7811)
   enzyme: phlorisovalerophenone prenyltransferase [Humulus lupulus], encoded by PT1L (A0A0B5A051); cofactors: Mg2+; located in plastid membrane
   enzyme: phlorisovalerophenone dimethylallyltransferase, gene not recorded (protein 2-acylphloroglucinol 4-prenyltransferase); activated by Fe2+
4. prenyl diphosphate + 4-prenylphlorisovalerophenone => diphosphate + deoxyhumulone (EC 2.5.1.137; RXN-7810)
   enzyme: 4-prenylphlorisovalerophenone 6-prenyltransferase [Humulus lupulus], encoded by PT2 (A0A0B4ZTQ2); cofactors: Mg2+
5. deoxyhumulone + oxygen + a reduced unknown electron carrier => humulone + H2O + an oxidized unknown electron carrier (EC 1.14.99.M4; RXN-7807)
   enzyme: deoxyhumulone hydroxylase, gene not recorded (protein 2-acyl-4,6-diprenylphloroglucinol hydroxylase)
6. prenyl diphosphate + deoxyhumulone => diphosphate + lupulone (EC 2.5.1.137; RXN-18441)
   enzyme: deoxyhumulone 6-prenyltransferase [Humulus lupulus], encoded by PT2 (A0A0B4ZTQ2); cofactors: Mg2+
   follows step 4

Genes (4): CCL2, VPS, PT1L, PT2

Identifier: PWY-5132
Synonyms: Bitter α-acid (humulone) biosynthesis
Pathway class: Terpenophenolic Biosynthesis
Part of: superpathway of bitter acids biosynthesis
Linked pathways: malonyl-CoA -> fatty acid biosynthesis initiation (type II); isovaleryl-CoA -> L-leucine degradation I
Expected taxonomic range: Cannabaceae
